MNXR154212: Pyruvate acetaldehydetransferase (decarboxylating)

Reaction: 2-(alpha-Hydroxyethyl)thiamine diphosphate (MNXM1091700) + CO2 (MNXM13) = pyruvate (MNXM23) + thiamine diphosphate (MNXM256)
Not balanced or not checked.
Compounds:
- 2-(alpha-Hydroxyethyl)thiamine diphosphate (MNXM1091700; biggM:2hetdp)
- CO2 (MNXM13; chebi:16526), CO2, charge 0, SMILES O=C=O
- pyruvate (MNXM23; chebi:15361), C3H3O3, charge -1, SMILES CC(=O)C(=O)[O-]
- thiamine diphosphate (MNXM256; chebi:58937), C12H16N4O7P2S, charge -2, SMILES CC1=NC(N)=C(C[N+]2=CSC(CCOP(=O)([O-])OP(=O)([O-])[O-])=C2C)C=N1

The same reaction in each source database:
- BiGG ACLSa_1 (Pyruvate acetaldehydetransferase (decarboxylating)): CO2 CO2 + 2-(alpha-Hydroxyethyl)thiamine diphosphate = 2 H+ + Pyruvate + Thiamine diphosphate
